EC 1.14.11.75: 3(1)-hydroxy-L-isoleucine 4-dioxygenase

Reaction catalysed:
- 3(1)-hydroxy-L-isoleucine + 2-oxoglutarate + O2 = (4S)-3(1),4-dihydroxy-L-isoleucine + succinate + CO2
Other names: 4'-hydroxy-L-isoleucine 4-dioxygenase
Comments:
- Requires Fe(2+) and ascorbate.
- The enzyme has been characterized from the bacterium Pantoea ananatis.
Class: Oxidoreductases (EC 1.-.-.-) > Acting on paired donors, with incorporation or reduction of molecular oxygen. The oxygen incorporated need not be derived from O2 (EC 1.14.-.-) > With 2-oxoglutarate as one donor, and incorporation of one atom each of oxygen into both donors (EC 1.14.11.-)
Rhea reactions: 3(1)-hydroxy-L-isoleucine + 2-oxoglutarate + O2 = (4S)-3(1),4-dihydroxy-L-isoleucine + succinate + CO2 (RHEA:63876)
Cofactors recorded on its proteins: L-ascorbate (1), Fe(2+) (1)

Swiss-Prot proteins (1 in 1 organisms):
- Pantoea ananatis (strain AJ13355): hilB (A0A0H3L116)
